An enzyme

Reaction
  geranylgeranyl diphosphate + bacteriochlorophyllide a = geranylgeranyl-bacteriochlorophyllide a + diphosphate

Reactions in KEGG
  Bacteriochlorophyllide b + Geranylgeranyl diphosphate <=> Geranylgeranyl bacteriochlorophyllide b + Diphosphate (R11517)
  Geranylgeranyl diphosphate + Bacteriochlorophyllide a <=> Geranylgeranyl bacteriochlorophyllide a + Diphosphate (R11514)

Substrates
  geranylgeranyl diphosphate; bacteriochlorophyllide a

Products
  geranylgeranyl bacteriochlorophyllide a; diphosphate

Pathways
  Porphyrin metabolism (map00860)
  Biosynthesis of secondary metabolites (map01110)

The enzyme described above: bacteriochlorophyll a synthase
EC 2.5.1.133
Class: Transferases > Transferring alkyl or aryl groups, other than methyl groups > Transferring alkyl or aryl groups, other than methyl groups (only sub-subclass identified to date)
Systematic name: geranylgeranyl-diphosphate:bacteriochlorophyllide-a geranylgeranytransferase
Also called: bchG (gene name)

Comment
  The enzyme catalyses the addition of a geranylgeranyl hydrophobic chain to bacteriochlorophyllide a via an ester bond with the 17-propionate residue. The side chain is later modified to a phytyl chain, resulting in bacteriochlorophyll a.

Orthologs
  chlorophyll/bacteriochlorophyll a synthase (chlG, bchG, K04040): Arabidopsis G4

History
  EC 2.5.1.133 created 2016

References
  Oster U et al. Characterization of chlorophyll a and bacteriochlorophyll a synthases by heterologous expression in Escherichia coli. J Biol Chem 272:9671-6 (1997) PMID:9092496
  Addlesee HA et al. Physical mapping of bchG, orf427, and orf177 in the photosynthesis gene cluster of Rhodobacter sphaeroides: functional assignment of the bacteriochlorophyll synthetase gene. J Bacteriol 182:3175-82 (2000) PMID:10809697
  Garcia-Gil LJ et al. A comparative study of bchG from green photosynthetic bacteria. Arch Microbiol 179:108-15 (2003) PMID:12560989
  Saga Y et al. In Vitro Enzymatic Activities of Bacteriochlorophyll a Synthase Derived from the Green Sulfur Photosynthetic Bacterium Chlorobaculum tepidum. Biochemistry 54:4998-5005 (2015) PMID:26258685
